ELF1: pathway-derived functional interactions
Reactome functional interaction network. Organism: Homo sapiens.

ELF1 acts on [expression control] BRCA2, CATSPERG, CCAR2, CCNL2, CDK11A, CDK11B, CRTC2, CTDP1, DDIT3, DIDO1, DR1, FADD, GATAD2A, GPS2, GTF2H1, GTF2H3, ING4, INO80B, INO80C, LRIF1, LRRC8A, MED10, MED15, NELFE, NKX2-1, PRAME, PRKDC, PUS1, RBM45, RPS3A, SBNO2, SETD4, SF3B5, SUPT3H, TAF12, TBP, UBE2L3, UNC45A, WWP2, YTHDF2, ZBTB17, ZBTB24, ZFPL1, ZKSCAN1, ZNF140, ZNF160, ZNF169, ZNF180, ZNF302, ZNF317, ZNF384, ZNF398, ZNF408, ZNF425, ZNF468, ZNF595, ZNF611, ZNF701, ZNF718, ZNF765, ZNF766, ZNF787, ZNF845.
ELF1 is acted on by [expression control] SPI1.
ELF1 is functionally linked, without direction, to [same complex, shared input] CBFB, E2F1, E2F2, E2F3, RB1, RUNX1.
ELF1 is functionally linked, without direction, to [same reaction] ELF2, FOS, JUNB.
ELF1 is functionally linked, without direction, to [shared input] TFDP1.